sedoheptulose 1,7-bisphosphate(4-) (Homo sapiens): relations recorded in Recon X
These relations were computed from reaction records, so a cited paper may support only one of the underlying steps.

sedoheptulose 1,7-bisphosphate(4-) is produced from D-erythrose 4-phosphate(2-) [PMID 2198022, 4052378, 4084320, 6952783, 10214945]; UTP(4-) [PMID 11945275]; glycerone phosphate(2-) [PMID 2198022, 4052378, 4084320, 6952783, 10214945]; sedoheptulose 7-phosphate(2-) [PMID 4084320, 4272358, 11945275].
sedoheptulose 1,7-bisphosphate(4-) is used to produce ATP(4-) [PMID 4084320, 4272358]; D-erythrose 4-phosphate(2-) [PMID 2198022, 4052378, 4084320, 6952783, 10214945]; UTP(4-) [PMID 11945275]; glycerone phosphate(2-) [PMID 2198022, 4052378, 4084320, 6952783, 10214945]; sedoheptulose 7-phosphate(2-) [PMID 4084320, 4272358, 11945275].
sedoheptulose 1,7-bisphosphate(4-) reacts with ADP [PMID 4084320, 4272358]; UDP(3-) [PMID 11945275].